CREC-MONOMER (cpd29187) in ModelSEED biochemistry

Formed in:
- CREB-MONOMER + PHOSPHO-CREC <=> CREC-MONOMER + PHOSPHO-CREB (rxn27769)
Consumed in:
- ATP + CREC-MONOMER <=> ADP + PHOSPHO-CREC (rxn27770)